# SKA1
Organism: Homo sapiens

Complexes listed under this subunit:
1. SKA1 x2 [PDB; PDB:4c9y, PDB:4ca0]